Melatonin synthesis pathway with its associated enzymes
The Chronological Trigger: The Orchestra Between Homeobox Genes and the Circadian Clock During Development. Joice de Faria Poloni, et al. Biol Cell. 2025 Jul 25;117(7). PMC12292753, F2

Melatonin synthesis pathway with its associated enzymes. These molecules were drawn using ChemSketch [www.acdlabs.com/products/draw_nom/draw/chemsketch]

Possible Mus musculus genes, matched automatically to the figure's text: oh, Aanat, Asmt
